2-hexaprenyl-3-methyl-6-methoxyaminophenol (cpd34726) in ModelSEED biochemistry

formula C38H59NO2, charge 0, mass 561.89; SMILES COc1cc(O)c(C)c(C/C=C(\C)CC/C=C(\C)CC/C=C(\C)CC/C=C(\C)CC/C=C(\C)CCC=C(C)C)c1N; InChIKey NEHNYHODQZCAIT-NSUIJKAQSA-N

Synonyms: 2-all trans-hexaprenyl-6-methoxy-3-methylaminophenol; 4-amino-demethoxy-Q6H2; 4-amino-demethoxy-ubiquinole-6 reduced

MetaCyc CPD-15195

Formed in:
- S-Adenosyl-L-methionine + 2-demethyl-4-amino-demethoxy-Q6H2 <=> S-Adenosyl-homocysteine + H+ + 2-hexaprenyl-3-methyl-6-methoxyaminophenol (rxn45946)
Consumed in:
- O2 + 5 H+ + 4 Reduced-ferredoxins + 2-hexaprenyl-3-methyl-6-methoxyaminophenol <=> H2O + NH3 + 2-hexaprenyl-3-methyl-6-methoxy-1,4-benzoquinol + 4 Oxidized-ferredoxins (rxn41750)